3,3'-Dimethylbenzidine
KEGG compound C14443
Also called: 3,3'-Dimethyl-4,4'-diaminobiphenyl; o-Tolidine

Properties:
* Formula: C14H16N2
* Exact mass: 212.1313
* Mol weight: 212.29

Classification:
* Risk category of Japanese OTC drugs > Second-class OTC drugs > Not used for human > Vitro diagnostics listed below > ------  Glucose kit (OTC)

Cross-references:
* CAS: 119-93-7
* PubChem: 17395443
* ChEBI: 34320
* NIKKAJI: J1.189D
